Events in order:
1. Molecular initiating event: Increase, Reactive oxygen species [cellular level]
2. Molecular initiating event: Disruption, Estrogen receptor [molecular level]
3. Molecular initiating event: Antagonism, Androgen receptor [molecular level]
4. Key event: Increase, Oxidative Stress [molecular level]
5. Key event: Increase, DNA damage [molecular level]
6. Key event: Increase, Mitochondrial dysfunction [cellular level]
7. Key event: Increased, glycolipid levels [cellular level]
8. Key event: Apoptosis [cellular level]
9. Key event: Depletion, Ectoplasmic specialization (ES) [cellular level]
10. Key event: Impaired, blood testis barrier [organ level]
11. Key event: Increased apoptosis, decreased fetal/adult Leydig Cells [cellular level]
12. Key event: Reduction, fetal/adult testosterone [tissue level]
13. Adverse outcome: Decreased sperm quantity or quality in the adult, Decreased fertility [individual level]
14. Adverse outcome: anogenital distance (AGD), decreased [tissue level]
15. Adverse outcome: Malformation, cryptorchidism - maldescended testis [organ level]
16. Adverse outcome: Decrease, Reproduction [individual level]

Name: Adverse Outcome Pathways diagram related to PBDEs associated male reproductive toxicity
Adverse outcome pathway 476, AOP-Wiki

Evidence for chemical initiation (Antagonism, Androgen receptor):
A large number of drugs and chemicals have been shown to antagonise the AR using various AR reporter gene assays. The AR is specifically targeted in AR-sensitive cancers, for example the use of the anti-androgenic drug flutamide in treating prostate cancer (Alapi & Fischer, 2006). Flutamide has also been used in several rodent in vivo studies showing anti-androgenic effects (feminization of male offspring) evident by e.g. short anogenital distance (AGD) in males (Foster & Harris, 2005; Hass et al, 2007; Kita et al, 2016). QSAR models can predict AR antagonism for a wide range of chemicals, many of which have shown in vitro antagonistic potential (Vinggaard et al, 2008).

Regulatory relevance (anogenital distance (AGD), decreased):
In regulatory toxicology, the AGD is mandatory inclusions in OECD test guidelines used to test for developmental and reproductive toxicity of chemicals. Guidelines include ‘TG 443 extended one-generation study’, ‘TG 421/422 reproductive toxicity screening studies’ and ‘TG 414 developmental toxicity study’.